Organism: Homo sapiens

Regulation collected from pathway and interaction resources:
- CHEK1 (Serine/threonine-protein kinase Chk1) activates [this gene product] [ACSN, NCI-PID, PhosphoSite, REACH, SIGNOR, SPIKE, Sparser, dbPTM, iPTMnet; PMID 15459660, 15798197, 17102137, 17116885, 17296725, 17296736, 17384638, 17582221, 18677104, 18931676, 19686080, 19793801, 18995830, 19061902, 19473886, 27094386]
- Signalling regulators without a cited paper, each activates [this gene product]: ATR, FANCB, FANCI [Wang]
- hsa-miR-26a-5p targets the mRNA of [this gene product] [miRTarBase; PMID 34804856]
- Phosphorylation at Thr346 by CHEK1 [NCI-PID, PhosphoSite, REACH, SIGNOR, Sparser, dbPTM; PMID 17296736, 18995830, 19061902, 19473886, 27094386]
- Phosphorylation at Ser374 by CHEK1 [NCI-PID, PhosphoSite, REACH, SIGNOR, Sparser, dbPTM; PMID 17296736, 19061902, 27094386]
- Binding partners, no direction known: FANCF [Cui2007, HINT, Lit-BM-17, SPIKE, Wang; PMID 12093742, 15262960, 16127171, 27986371, 17082180, 20064461, 26277624, 17145710]; FANCG [Cui2007, HINT, HPRD, Lit-BM-17, MPPI, SPIKE, Wang; PMID 11157805, 12093742, 12239156, 15262960, 24451376, 17145710]; FANCL [HINT, Wang; PMID 33686268]; HES1 [HPRD, Wang; PMID 18550849]

Intercellular roles and location: intracellular

Target: FANCE
Identifier: Q9HB96
Protein name: Fanconi anemia group E protein